KIF21B (Homo sapiens): relations recorded in Comparative Toxicogenomics Database
Gene-to-gene relations here were derived automatically, often by joining two papers through a shared chemical. They need not mean that one gene acts on the other.

KIF21B has its expression controlled by NOG [PMID 27188386]; TGFB1 [PMID 30165855].
KIF21B is affected by 17beta-estradiol [PMID 30165855, 31614463]; Arsenic Trioxide [PMID 15761015, 24356939]; CGP 52608 [PMID 28238834]; FR900359 [PMID 37730182]; N(alpha)-methyl-L-tryptophan [PMID 31054353]; Nicotine [PMID 23825647]; aflatoxin B1 [PMID 30157460]; all-trans-retinoic acid [PMID 23724009, 33167477]; aristolochic acid A [PMID 33212167]; benzo[a]pyrene [PMID 24356939, 27901495, 30157460]; bisphenol A [PMID 33391824]; butanal [PMID 26079696]; cisplatin [PMID 27594783]; cyclophosphamide [PMID 24356939]; cyclosporin A [PMID 25562108, 27989131]; dorsomorphin [PMID 27188386]; doxorubicin [PMID 29803840]; hexachlorocyclohexane [PMID 24356939]; nickel atom [PMID 25583101]; ochratoxin A [PMID 24356939]; ozone [PMID 35430440]; paracetamol [PMID 29067470, 33387578]; perfluorooctanoic acid [PMID 36326898]; phenylmercury acetate [PMID 26272509, 27188386]; sodium arsenite [PMID 29301061].
KIF21B is affected by trichostatin A [PMID 24935251]; triclosan [PMID 30510588]; tris(2-butoxyethyl) phosphate [PMID 29024780]; urethane [PMID 28818685]; valproic acid [PMID 19101580, 24935251, 29154799, 29427782].
KIF21B is in a complex with RORA.